Organism: Burkholderia pseudomallei (strain 668)

Sub-pathway: dTMP from thymine
Step 1 of 2: Thymidine phosphorylase, gene deoA (BURPS668_A2806), UniProt A3NN77, EC 2.4.2.4
  thymidine + phosphate = 2-deoxy-alpha-D-ribose 1-phosphate + thymine [RHEA:16037]
  Evidence for the pathway: by sequence model

Pathway: dTMP biosynthesis via salvage pathway (pyrimidine metabolism) in Burkholderia pseudomallei (strain 668).
